A lipid-related gene of Rattus norvegicus (LIPID MAPS Proteome Database).

KEGG pathways: Alzheimer's disease; Malaria
Reactome pathways: Binding and Uptake of Ligands by Scavenger Receptors; Disease; Diseases associated with visual transduction; Retinoid metabolism and transport; Scavenging of heme from plasma; Signal Transduction; Visual phototransduction
GO function: calcium ion binding (IEA); poly(A) RNA binding (IEA); protease binding (IPI)
GO process: aging (IEP); aorta morphogenesis (IEA); apoptotic cell clearance (IEA); beta-amyloid clearance (IEA); cell proliferation (IMP); cholesterol metabolic process (IEA); lipoprotein metabolic process (IEP); negative regulation of neuron apoptotic process (IMP); negative regulation of platelet-derived growth factor receptor-beta signaling pathway (IEA); negative regulation of smooth muscle cell migration (IEA); negative regulation of Wnt signaling pathway (IEA); positive regulation of cholesterol efflux (IEA); positive regulation of protein transport (IMP); protein kinase C-activating G-protein coupled receptor signaling pathway (IMP); receptor-mediated endocytosis (IMP); regulation of actin cytoskeleton organization (IEA); regulation of phospholipase A2 activity (IEA)
GO component: clathrin-coated vesicle (IDA); dendrite (IDA); endosome (IDA); integral component of plasma membrane (IEA); lysosomal membrane (IEA); neuronal cell body (IDA); receptor complex (IEA)
Domains: Complement Clr-like EGF domain; Cys_repeat_1; EGF-like calcium-binding domain; EGF-like calcium-binding, conserved site; EGF-like, conserved site; EGF-type aspartate/asparagine hydroxylation site; Epidermal growth factor-like domain; Insulin-like growth factor binding protein, N-terminal; LDLR class B repeat; Low-density lipoprotein (LDL) receptor class A repeat; Low-density lipoprotein (LDL) receptor class A, conserved site; Six-bladed beta-propeller, TolB-like

This is Lrp1, low density lipoprotein receptor-related protein 1 (Rattus norvegicus).